Pathway: L-methionine biosynthesis via salvage pathway
Organism: Colwellia psychrerythraea (strain 34H / ATCC BAA-681) (Vibrio psychroerythus)

Class: Amino-acid biosynthesis

Sub-pathway: S-methyl-5-thio-alpha-D-ribose 1-phosphate from S-methyl-5'-thioadenosine (hydrolase route)
Step 1 of 2: 5'-methylthioadenosine/S-adenosylhomocysteine nucleosidase, gene mtnN (CPS_4743), UniProt Q47UY5, EC 3.2.2.9
  S-adenosyl-L-homocysteine + H2O = S-(5-deoxy-D-ribos-5-yl)-L-homocysteine + adenine [RHEA:17805]
  S-methyl-5'-thioadenosine + H2O = 5-(methylsulfanyl)-D-ribose + adenine [RHEA:13617]
  5'-deoxyadenosine + H2O => 5-deoxy-D-ribose + adenine [RHEA:29859]
  Evidence for the pathway: by sequence model
